EC 2.3.1.201: UDP-2-acetamido-3-amino-2,3-dideoxy-glucuronate N-acetyltransferase

Reaction catalysed:
- UDP-2-acetamido-3-amino-2,3-dideoxy-alpha-D-glucuronate + acetyl-CoA = UDP-2,3-diacetamido-2,3-dideoxy-alpha-D-glucuronate + CoA + H(+)
Comments:
- This enzyme participates in the biosynthetic pathway for UDP-alpha-D-ManNAc3NAcA (UDP-2,3-diacetamido-2,3-dideoxy-alpha-D-mannuronic acid), an important precursor of B-band lipopolysaccharide.
Class: Transferases (EC 2.-.-.-) > Acyltransferases (EC 2.3.-.-) > Transferring groups other than amino-acyl groups (EC 2.3.1.-)
Rhea reactions: UDP-2-acetamido-3-amino-2,3-dideoxy-alpha-D-glucuronate + acetyl-CoA = UDP-2,3-diacetamido-2,3-dideoxy-alpha-D-glucuronate + CoA + H(+) (RHEA:33587)
Pathways recorded on its proteins:
- Bacterial outer membrane biogenesis; LPS O-antigen biosynthesis (1)

Swiss-Prot proteins (1 in 1 organisms):
- Pseudomonas aeruginosa (strain ATCC 15692 / DSM 22644 / CIP 104116 / JCM 14847 / LMG 12228 / 1C / PRS 101 / PAO1): wbpD (G3XD01)
